Complex: RyR2 macromolecular complex
Species: Rattus norvegicus
Database: CORUM
Description: This complex contains kinase and two phosphatases that are bound to the channel via targeting proteins.
Functions: protein phosphorylation; protein dephosphorylation; cation transmembrane transporter activity; cation transport; ion channel activity; cAMP-mediated signaling; response to stimulus
Disease: The hyperphosphorylation of RyR2 by protein kinase A is general feature of heart failure.
Cell line: heart muscle
Purification: coimmunoprecipitation
Reference: PMID 12401811

Subunits (6):
- Prkaca (protein kinase cAMP-activated catalytic subunit alpha): cAMP-dependent protein kinase catalytic subunit alpha
- Prkar2a (protein kinase cAMP-dependent type II regulatory subunit alpha): cAMP-dependent protein kinase type II-alpha regulatory subunit
- Ppp2ca (protein phosphatase 2 catalytic subunit alpha): Serine/threonine-protein phosphatase 2A catalytic subunit alpha isoform
- Fkbp1b (FKBP prolyl isomerase 1B): Peptidyl-prolyl cis-trans isomerase FKBP1B
- RATRYR2: Ryanodine receptor type II
- Ppp1ca (protein phosphatase 1 catalytic subunit alpha): Serine/threonine-protein phosphatase PP1-alpha catalytic subunit
